Reactions of EC class 1.23.5 outside named pathways (BKMS-react)

- violaxanthin de-epoxidase (EC 1.23.5.1): violaxanthin + 2 L-ascorbate = zeaxanthin + 2 L-dehydroascorbate + 2 H2O
   note: natural substrates
   ids: MetaCyc RXN-13185; BRENDA BR50355